Organism: Yersinia enterocolitica serotype O:8 / biotype 1B (strain NCTC 13174 / 8081)

Sub-pathway: dTMP from thymine
Step 1 of 2: Thymidine phosphorylase, gene deoA (YE0571), UniProt A1JJ98, EC 2.4.2.4
  thymidine + phosphate = 2-deoxy-alpha-D-ribose 1-phosphate + thymine [RHEA:16037]
  Function: The enzymes which catalyze the reversible phosphorolysis of pyrimidine nucleosides are involved in the degradation of these compounds and in their utilization as carbon and energy sources, or in the rescue of pyrimidine bases for nucleotide synthesis.
  Evidence for the pathway: by sequence model

Pathway: dTMP biosynthesis via salvage pathway (pyrimidine metabolism) in Yersinia enterocolitica serotype O:8 / biotype 1B (strain NCTC 13174 / 8081).
